GGT6
Organism: Homo sapiens
Identifier: Q6P531
Protein name: Glutathione hydrolase 6

Regulation collected from pathway and interaction resources:
FOXP3 (Forkhead box protein P3) regulates transcription of GGT6 [HTRIdb; PMID 20554955]

Intercellular roles and location: transmembrane